Ligand: N-(2-Hydroxyisobutyl)-2,4,8,10,12-tetradecapentaenamide
Organism: Homo sapiens

Receptors in cell-cell communication lists:
1. CNR1 (Cannabinoid receptor 1): listed by MetaLinksDB; metabolite binding; score 204; score 436
2. CNR2 (Cannabinoid receptor 2): listed by MetaLinksDB; metabolite binding; score 420; score 430